An enzyme

## Reaction
  a 6-phospho-beta-D-galactoside + H2O = 6-phospho-D-galactose + an alcohol

## Reactions in KEGG
  6-Phospho-beta-D-galactoside + H2O <=> Alcohol + D-Galactose 6-phosphate (R03255)
  Lactose 6'-phosphate + H2O <=> beta-D-Glucose + D-Galactose 6-phosphate (R03256)
  Lactose 6'-phosphate + H2O <=> beta-D-Glucose + D-Galactose 6-phosphate (R06110)

## Substrates
  6-phospho-beta-D-galactoside; H2O

## Products
  6-phospho-D-galactose; alcohol

## Pathways
  Galactose metabolism (map00052)
  Metabolic pathways (map01100)

Name of this enzyme: 6-phospho-beta-galactosidase
EC 3.2.1.85
Class: Hydrolases > Glycosylases > Glycosidases, i.e. enzymes that hydrolyse O- and S-glycosyl compounds
Systematic name: 6-phospho-beta-D-galactoside 6-phosphogalactohydrolase
Also called: phospho-beta-galactosidase; beta-D-phosphogalactoside galactohydrolase; phospho-beta-D-galactosidase; 6-phospho-beta-D-galactosidase

## Orthologs
  6-phospho-beta-galactosidase (lacG, K01220)

## History
  EC 3.2.1.85 created 1976

## References
  Hengstenberg W et al. Purification of the staphylococcal 6-phospho-beta-D-- galactosidase. Eur J Biochem 14:27-32 (1970) PMID:5447434
